Organism: Pyrobaculum aerophilum (strain ATCC 51768 / DSM 7523 / JCM 9630 / CIP 104966 / NBRC 100827 / IM2)

Sub-pathway: L-threonine from L-aspartate
Step 4 of 5: Homoserine kinase, gene thrB (PAE0034), UniProt Q8ZZX3, EC 2.7.1.39
  L-homoserine + ATP = O-phospho-L-homoserine + ADP + H(+) [RHEA:13985]
  Location: Cytoplasm
  Function: Catalyzes the ATP-dependent phosphorylation of L-homoserine to L-homoserine phosphate.
  Evidence for the pathway: by sequence model

Pathway: L-threonine biosynthesis (amino-acid biosynthesis) in Pyrobaculum aerophilum (strain ATCC 51768 / DSM 7523 / JCM 9630 / CIP 104966 / NBRC 100827 / IM2).
